Caption: Modulation of genes encoding enzymes involved in lignin biosynthetic pathway by boron (B)-deficiency stress. Red boxes indicate genes up-regulated only in TO by B deficient stress, green boxes indicate genes down-regulated in CC and up-regulated in TO by B deficient stress, blue boxes indicate genes up-regulated both in CC and TO by B deficient stress, and gray boxes indicate genes not significantly modulated by B-deficiency stress. The dotted line means that some steps are not shown. PAL, Phenylalanine ammonia-lyase; C4H, cinnamate 4-hydroxylase; 4CL, 4-coumarate: CoA ligase; CCR, Cinnamoyl-CoA reductase; CAD, cinnamyl alcohol dehydrogenase; POD, peroxidase.
Paper: Transcription profiles of boron-deficiency-responsive genes in citrus rootstock root by suppression subtractive hybridization and cDNA microarray. Gao-Feng Zhou, et al. Front Plant Sci. 2014;5:795. PMC4309116, F6
Pathway figure: Modulation of genes encoding enzymes involved in lignin biosynthetic pathway by boron (B)-deficiency stress
